Mir676 (MGI:MGI:3629957)
Organism: Mus musculus
Type: Gene Ontology causal activity model

Annotated activities:
- Mir676 acts causally upstream of or within sensory perception of sound [expression pattern: PMID 23646144]
- Mir676 acts causally upstream of or within cellular response to leukemia inhibitory factor [expression pattern: PMID 20439489]
- Mir676 acts causally upstream of or within cellular response to amino acid stimulus (occurs in liver) [direct assay: PMID 20548288]